TGFB signaling in gliomagenesis and its targeting
TGF-β signaling and its targeting for glioma treatment. Jianfeng Han, et al. Am J Cancer Res. 2015;5(3):945-955. PMC4449428, Figure 1

TGF-β signaling in gliomagenesis and its targeting. The TGF-β/Smads signaling pathway contributes to glioma development through induction of multiple carcinogenic processes. This pathway promotes glioma proliferation via PDGF-B and miR-182, invasiveness via miR-182, miR-10 and MMP, as well as angiogenesis via VEGF, IGFBP7, and JNK. The TGF-β/Smads signaling pathway induces immunosuppression by inhibiting NK cells, cytotoxic T lymphocytes (CTL), dendritic cells (DC), and by upregulating T regulatory (Treg) cells. The TGF-β/Smads signaling pathway also drives GSC stemness via LIF, Sox4-Sox2, and Id1-Id3. Aberant TGF-β signaling can be targeted by multiple apporaches, including blockade of TGF-β mRNA translation using antisense oligonucleotides (AON) (AP12009), sequestering TGF-β with soluble receptors (sTGFβRII) or neutralizing antibodies (GC1008), and suppressing TGF-β receptors activity with kinase inhibitors (LY2157299, LY2109761 and SB-431542).

Automatic matches of the figure's words to Homo sapiens gene names (unchecked): TGFBR1, SMAD4, SOX2, LIF, PDGFB, SOX4, ID3, ID1, CYLD, PTEN, IGFBP7
